Adrenocorticotropic Hormone
Homo sapiens, Comparative Toxicogenomics Database, MeSH D000324

Adrenocorticotropic Hormone results in increased activity of protein:
- ADA (PMID 8868375)

Interactions in context:
- CYP17A1 protein affects the abundance of Adrenocorticotropic Hormone (PMID 18645707)
- Adrenocorticotropic Hormone inhibits the reaction [INS protein results in increased secretion of GH1 protein] (PMID 3008584)
- NR3C1 gene polymorphism affects the abundance of Adrenocorticotropic Hormone (PMID 17716631)
